Relations between molecules in a Homo sapiens pathway from INOH.
Pathway Commons derived these pairs by rule from the database's reactions. Any PMIDs belong to those reactions, and may not test the pair. Where INOH names a whole class, such as kinases, every member is listed, tested or not.

Each of Pyruvic acid, (S)-Lactic acid is consumed under control of LDHA, LDHAL6B, LDHB, LDHC.
Pyruvic acid is used to produce (S)-Lactic acid.
(S)-Lactic acid is used to produce Pyruvic acid.
Each of LDHA, LDHAL6B, LDHB, LDHC controls production of (S)-Lactic acid, Pyruvic acid.

Genes (4): LDHA, LDHAL6B, LDHB, LDHC
Small molecules (2): (S)-Lactic acid; Pyruvic acid

Pathway: NAD+ + (S)-Lactic acid = NADH + Pyruvic acid ( Glycolysis and Gluconeogenesis )